Relations of Homo sapiens MIR105-2 in Comparative Toxicogenomics Database, through Pathway Commons

MIR105-2 is affected by benzo[a]pyrene [PMID 27901495].